Zinc Oxide
Canis lupus familiaris, Comparative Toxicogenomics Database, MeSH D015034

Zinc Oxide results in decreased activity of protein:
- CAT (PMID 28126643)

Effects on cell and tissue processes:
- Zinc Oxide results in increased cell death, in Madin Darby Canine Kidney Cells (PMID 28126643)
- Zinc Oxide results in increased cellular response to DNA damage stimulus, in Madin Darby Canine Kidney Cells (PMID 28126643)
- Zinc Oxide results in decreased glutathione transferase activity, in Madin Darby Canine Kidney Cells (PMID 28126643)
